MNXR206447: reaction in the MetaNetX namespace

Reaction: CO2 (MNXM13) + 1,2-di-(9Z-hexadecenoyl)-sn-glycero-3-phosphoethanolamine (MNXM739593) = 2 H(+) (MNXM1) + Phosphatidylserine (dihexadec-9-enoyl, n-C16:1) (MNXM7660)
Mass and charge balanced.
Compounds:
- CO2 (MNXM13; chebi:16526), CO2, charge 0, SMILES O=C=O
- 1,2-di-(9Z-hexadecenoyl)-sn-glycero-3-phosphoethanolamine (MNXM739593; chebi:138145), C37H70NO8P, charge 0, SMILES CCCCCC/C=C\CCCCCCCC(=O)OC[C@H](COP(=O)([O-])OCC[NH3+])OC(=O)CCCCCCC/C=C\CCCCCC
- H(+) (MNXM1; mnx:PROTON), H, charge 1, SMILES [H+]
- Phosphatidylserine (dihexadec-9-enoyl, n-C16:1) (MNXM7660; biggM:ps161), C38H68NO10P, charge -2, SMILES CCCCCCC=CCCCCCCCC(=O)OCC(COP(=O)([O-])OCCNC(=O)[O-])OC(=O)CCCCCCCC=CCCCCCC

The same reaction in each source database:
- VMH PSD161: h + phosphatidylserine (dihexadec-9-enoyl, n-C16:1) => Carbon dioxide + phosphatidylethanolamine (dihexadec-9enoyl, n-C16:1)
